GW280264X
Mus musculus, Comparative Toxicogenomics Database, MeSH C492546

GW280264X results in decreased secretion of protein:
- Sdc1, Sdc4 (PMID 19875451)

Interactions in context:
- GW280264X affects the reaction [RHBDF2 protein affects the reaction [bisphenol A results in increased secretion of HBEGF protein]] (PMID 28703301)
- GW280264X inhibits the reaction [4-nonylphenol results in increased secretion of HBEGF protein] (PMID 28703301)
- GW280264X inhibits the reaction [Tetradecanoylphorbol Acetate results in increased secretion of HBEGF protein] (PMID 28703301)
- GW280264X inhibits the reaction [[TNF protein co-treated with IFNG protein] results in increased secretion of SDC1 protein] (PMID 19875451)
- GW280264X inhibits the reaction [[TNF protein co-treated with IFNG protein] results in increased secretion of SDC4 protein] (PMID 19875451)
- GW280264X inhibits the reaction [4-nonylphenol results in increased secretion of TGFA protein] (PMID 28703301)
- GW280264X inhibits the reaction [bisphenol A results in increased secretion of TGFA protein] (PMID 28703301)
- GW280264X inhibits the reaction [Tetradecanoylphorbol Acetate results in increased secretion of TGFA protein] (PMID 28703301)
